Pus3 (MGI:MGI:1914299)
GO-CAM causal activity model. Organism: Mus musculus.

Annotated activities:
- Pus3 acts causally upstream of or within tRNA pseudouridine synthesis [direct assay: PMID 11027153]
- Pus3 has pseudouridine synthase activity [direct assay: PMID 11027153]